Ligand: AZD2927
Type: synthetic organic

Targets:
- Kir3.1 [KCNJ3] (channel blocker; pIC50 5.9; human)
- Kir3.4 [KCNJ5] (channel blocker; pIC50 5.9; human)